One subsystem of Human-GEM, a genome-scale metabolic model of Homo sapiens: 4012 reactions and 533 genes (part 18 of 22).

reaction | equation | compartment | EC | gene rule | PMID
Transport of GluMet, Extracellular | H+ [extracellular] + Glutamyl-Methionine [extracellular] <=> H+ [cytosol] + Glutamyl-Methionine [cytosol] | several | - | SLC15A1 or SLC15A2 | -
Transport of GluMetHis, Extracellular | H+ [extracellular] + Glutamyl-Methioninyl-Histidine [extracellular] <=> H+ [cytosol] + Glutamyl-Methioninyl-Histidine [cytosol] | several | - | SLC15A1 or SLC15A2 | -
Transport of GluThr, Extracellular | H+ [extracellular] + Glutamyl-Threonine [extracellular] <=> H+ [cytosol] + Glutamyl-Threonine [cytosol] | several | - | SLC15A1 or SLC15A2 | -
Transport of GluThrLys, Extracellular | H+ [extracellular] + Glutamyl-Threonyl-Lysine [extracellular] <=> H+ [cytosol] + Glutamyl-Threonyl-Lysine [cytosol] | several | - | SLC15A1 or SLC15A2 | -
Transport of GluTrpAla, Extracellular | H+ [extracellular] + Glutamyl-Tryptophanyl-Alanine [extracellular] <=> H+ [cytosol] + Glutamyl-Tryptophanyl-Alanine [cytosol] | several | - | SLC15A1 or SLC15A2 | -
Transport of GlyHisAsn, Extracellular | H+ [extracellular] + Glycyl-Histidyl-Asparagine [extracellular] <=> H+ [cytosol] + Glycyl-Histidyl-Asparagine [cytosol] | several | - | SLC15A1 or SLC15A2 | -
Transport of GlyHisLys, Extracellular | H+ [extracellular] + Glycyl-Histidyl-Lysine [extracellular] <=> H+ [cytosol] + Glycyl-Histidyl-Lysine [cytosol] | several | - | SLC15A1 or SLC15A2 | -
Transport of GlyLysCys, Extracellular | H+ [extracellular] + Glycyl-Lysyl-Cysteine [extracellular] <=> H+ [cytosol] + Glycyl-Lysyl-Cysteine [cytosol] | several | - | SLC15A1 or SLC15A2 | -
Transport of GlyLysPhe, Extracellular | H+ [extracellular] + Glycyl-Lysyl-Phenylalanine [extracellular] <=> H+ [cytosol] + Glycyl-Lysyl-Phenylalanine [cytosol] | several | - | SLC15A1 or SLC15A2 | -
Transport of GlyTyrLys, Extracellular | H+ [extracellular] + Glycyl-Tyrosyl-Lysine [extracellular] <=> H+ [cytosol] + Glycyl-Tyrosyl-Lysine [cytosol] | several | - | SLC15A1 or SLC15A2 | -
Transport of GlyValHis, Extracellular | H+ [extracellular] + Glycyl-Valyl-Histidine [extracellular] <=> H+ [cytosol] + Glycyl-Valyl-Histidine [cytosol] | several | - | SLC15A1 or SLC15A2 | -
Transport of HisArgCys, Extracellular | H+ [extracellular] + Histidyl-Arginyl-Cysteine [extracellular] <=> H+ [cytosol] + Histidyl-Arginyl-Cysteine [cytosol] | several | - | SLC15A1 or SLC15A2 | -
Transport of HisArgSer, Extracellular | H+ [extracellular] + Histidyl-Arginyl-Serine [extracellular] <=> H+ [cytosol] + Histidyl-Arginyl-Serine [cytosol] | several | - | SLC15A1 or SLC15A2 | -
Transport of HisAsp, Extracellular | H+ [extracellular] + Histidyl-Aspartate [extracellular] <=> H+ [cytosol] + Histidyl-Aspartate [cytosol] | several | - | SLC15A1 or SLC15A2 | -
Transport of HisCysCys, Extracellular | H+ [extracellular] + Histidyl-Cystyl-Cysteine [extracellular] <=> H+ [cytosol] + Histidyl-Cystyl-Cysteine [cytosol] | several | - | SLC15A1 or SLC15A2 | -
Transport of HisGlnAla, Extracellular | H+ [extracellular] + Histidyl-Glutaminyl-Alanine [extracellular] <=> H+ [cytosol] + Histidyl-Glutaminyl-Alanine [cytosol] | several | - | SLC15A1 or SLC15A2 | -
Transport of HisGlu, Extracellular | H+ [extracellular] + Histidyl-Glutamate [extracellular] <=> H+ [cytosol] + Histidyl-Glutamate [cytosol] | several | - | SLC15A1 or SLC15A2 | -
Transport of HisGluGln, Extracellular | H+ [extracellular] + Histidyl-Glutamyl-Glutamine [extracellular] <=> H+ [cytosol] + Histidyl-Glutamyl-Glutamine [cytosol] | several | - | SLC15A1 or SLC15A2 | -
Transport of HisGlyLys, Extracellular | H+ [extracellular] + Histidyl-Glycyl-Lysine [extracellular] <=> H+ [cytosol] + Histidyl-Glycyl-Lysine [cytosol] | several | - | SLC15A1 or SLC15A2 | -
Transport of HisHisLys, Extracellular | H+ [extracellular] + Histidyl-Histidyl-Lysine [extracellular] <=> H+ [cytosol] + Histidyl-Histidyl-Lysine [cytosol] | several | - | SLC15A1 or SLC15A2 | -
Transport of HisLysAla, Extracellular | H+ [extracellular] + Histidyl-Lysyl-Alanine [extracellular] <=> H+ [cytosol] + Histidyl-Lysyl-Alanine [cytosol] | several | - | SLC15A1 or SLC15A2 | -
Transport of HisLysGlu, Extracellular | H+ [extracellular] + Histidyl-Lysyl-Glutamate [extracellular] <=> H+ [cytosol] + Histidyl-Lysyl-Glutamate [cytosol] | several | - | SLC15A1 or SLC15A2 | -
Transport of HisLysIle, Extracellular | H+ [extracellular] + Histidyl-Lysyl-Isoleucine [extracellular] <=> H+ [cytosol] + Histidyl-Lysyl-Isoleucine [cytosol] | several | - | SLC15A1 or SLC15A2 | -
Transport of HisLysThr, Extracellular | H+ [extracellular] + Histidyl-Lysyl-Threonine [extracellular] <=> H+ [cytosol] + Histidyl-Lysyl-Threonine [cytosol] | several | - | SLC15A1 or SLC15A2 | -
Transport of HisLysVal, Extracellular | H+ [extracellular] + Histidyl-Lysyl-Valine [extracellular] <=> H+ [cytosol] + Histidyl-Lysyl-Valine [cytosol] | several | - | SLC15A1 or SLC15A2 | -
Transport of HisMet, Extracellular | H+ [extracellular] + Histidyl-Methionine [extracellular] <=> H+ [cytosol] + Histidyl-Methionine [cytosol] | several | - | SLC15A1 or SLC15A2 | -
Transport of HisMetGln, Extracellular | H+ [extracellular] + Histidyl-Methionyl-Glutamine [extracellular] <=> H+ [cytosol] + Histidyl-Methionyl-Glutamine [cytosol] | several | - | SLC15A1 or SLC15A2 | -
Transport of HisPheArg, Extracellular | H+ [extracellular] + Histidyl-Phenylalanyl-Arginine [extracellular] <=> H+ [cytosol] + Histidyl-Phenylalanyl-Arginine [cytosol] | several | - | SLC15A1 or SLC15A2 | -
Transport of HisProLys, Extracellular | H+ [extracellular] + Histidyl-Prolyl-Lysine [extracellular] <=> H+ [cytosol] + Histidyl-Prolyl-Lysine [cytosol] | several | - | SLC15A1 or SLC15A2 | -
Transport of HisTrpHis, Extracellular | H+ [extracellular] + Histidyl-Tryptophanyl-Histidine [extracellular] <=> H+ [cytosol] + Histidyl-Tryptophanyl-Histidine [cytosol] | several | - | SLC15A1 or SLC15A2 | -
Transport of IleArgIle, Extracellular | H+ [extracellular] + Isoleucyl-Arginyl-Isoleucine [extracellular] <=> H+ [cytosol] + Isoleucyl-Arginyl-Isoleucine [cytosol] | several | - | SLC15A1 or SLC15A2 | -
Transport of IleAsnHis, Extracellular | H+ [extracellular] + Isoleucyl-Asparaginyl-Histidine [extracellular] <=> H+ [cytosol] + Isoleucyl-Asparaginyl-Histidine [cytosol] | several | - | SLC15A1 or SLC15A2 | -
Transport of IleAsp, Extracellular | H+ [extracellular] + Isolecyl-Aspartate [extracellular] <=> H+ [cytosol] + Isolecyl-Aspartate [cytosol] | several | - | SLC15A1 or SLC15A2 | -
Transport of IleGlnGlu, Extracellular | H+ [extracellular] + Isolecyl-Glutaminyl-Glutamate [extracellular] <=> H+ [cytosol] + Isolecyl-Glutaminyl-Glutamate [cytosol] | several | - | SLC15A1 or SLC15A2 | -
Transport of IleGlyArg, Extracellular | H+ [extracellular] + Isolecyl-Glycyl-Arginine [extracellular] <=> H+ [cytosol] + Isolecyl-Glycyl-Arginine [cytosol] | several | - | SLC15A1 or SLC15A2 | -
Transport of IleProLys, Extracellular | H+ [extracellular] + Isolecyl-Prolyl-Lysine [extracellular] <=> H+ [cytosol] + Isolecyl-Prolyl-Lysine [cytosol] | several | - | SLC15A1 or SLC15A2 | -
Transport of IleSerArg, Extracellular | H+ [extracellular] + Isolecyl-Seryl-Arginine [extracellular] <=> H+ [cytosol] + Isolecyl-Seryl-Arginine [cytosol] | several | - | SLC15A1 or SLC15A2 | -
Transport of IleTrpTyr, Extracellular | H+ [extracellular] + Isolecyl-Tryptophanyl-Tyrosine [extracellular] <=> H+ [cytosol] + Isolecyl-Tryptophanyl-Tyrosine [cytosol] | several | - | SLC15A1 or SLC15A2 | -
Transport of LeuAlaArg, Extracellular | H+ [extracellular] + Leucyl-Alanyl-Arginine [extracellular] <=> H+ [cytosol] + Leucyl-Alanyl-Arginine [cytosol] | several | - | SLC15A1 or SLC15A2 | -
Transport of LeuAsnAsp, Extracellular | H+ [extracellular] + Leucyl-Asparaginyl-Aspartate [extracellular] <=> H+ [cytosol] + Leucyl-Asparaginyl-Aspartate [cytosol] | several | - | SLC15A1 or SLC15A2 | -
Transport of LeuAspLys, Extracellular | H+ [extracellular] + Leucyl-Aspartyl-Lysine [extracellular] <=> H+ [cytosol] + Leucyl-Aspartyl-Lysine [cytosol] | several | - | SLC15A1 or SLC15A2 | -
Transport of LeuLeuTrp, Extracellular | H+ [extracellular] + Leucyl-Leucyl-Tryptophan [extracellular] <=> H+ [cytosol] + Leucyl-Leucyl-Tryptophan [cytosol] | several | - | SLC15A1 or SLC15A2 | -
Transport of LeuPro, Extracellular | H+ [extracellular] + Leucyl-Proline [extracellular] <=> H+ [cytosol] + Leucyl-Proline [cytosol] | several | - | SLC15A1 or SLC15A2 | -
Transport of LeuProArg, Extracellular | H+ [extracellular] + Leucyl-Prolyl-Arginine [extracellular] <=> H+ [cytosol] + Leucyl-Prolyl-Arginine [cytosol] | several | - | SLC15A1 or SLC15A2 | -
Transport of LeuSerTrp, Extracellular | H+ [extracellular] + Leucyl-Seryl-Tryptophan [extracellular] <=> H+ [cytosol] + Leucyl-Seryl-Tryptophan [cytosol] | several | - | SLC15A1 or SLC15A2 | -
Transport of LeuTrp, Extracellular | H+ [extracellular] + Leucyl-Tryptophan [extracellular] <=> H+ [cytosol] + Leucyl-Tryptophan [cytosol] | several | - | SLC15A1 or SLC15A2 | -
Transport of LeuTrpArg, Extracellular | H+ [extracellular] + Leucyl-Tryptophanyl-Arginine [extracellular] <=> H+ [cytosol] + Leucyl-Tryptophanyl-Arginine [cytosol] | several | - | SLC15A1 or SLC15A2 | -
Transport of Leutyrtyr, Extracellular | H+ [extracellular] + Leucyl-Tyrosyl-Tyrosine [extracellular] <=> H+ [cytosol] + Leucyl-Tyrosyl-Tyrosine [cytosol] | several | - | SLC15A1 or SLC15A2 | -
Transport of LeuVal, Extracellular | H+ [extracellular] + Leucyl-Valine [extracellular] <=> H+ [cytosol] + Leucyl-Valine [cytosol] | several | - | SLC15A1 or SLC15A2 | -
Transport of LysArgLeu, Extracellular | H+ [extracellular] + Lysyl-Arginyl-Leucine [extracellular] <=> H+ [cytosol] + Lysyl-Arginyl-Leucine [cytosol] | several | - | SLC15A1 or SLC15A2 | -
Transport of LysCysHis, Extracellular | H+ [extracellular] + Lysyl-Cysteinyl-Histidine [extracellular] <=> H+ [cytosol] + Lysyl-Cysteinyl-Histidine [cytosol] | several | - | SLC15A1 or SLC15A2 | -
Transport of LysGlnPhe, Extracellular | H+ [extracellular] + Lysyl-Glutaminyl-Phenylalanine [extracellular] <=> H+ [cytosol] + Lysyl-Glutaminyl-Phenylalanine [cytosol] | several | - | SLC15A1 or SLC15A2 | -
Transport of LysGluGlu, Extracellular | H+ [extracellular] + Lysyl-Glutamyl-Glutamate [extracellular] <=> H+ [cytosol] + Lysyl-Glutamyl-Glutamate [cytosol] | several | - | SLC15A1 or SLC15A2 | -
Transport of LysLysLys, Extracellular | H+ [extracellular] + Lysyl-Lysyl-Lysine [extracellular] <=> H+ [cytosol] + Lysyl-Lysyl-Lysine [cytosol] | several | - | SLC15A1 or SLC15A2 | -
Transport of LysPheIle, Extracellular | H+ [extracellular] + Lysyl-Phenylalanyl-Isoleucine [extracellular] <=> H+ [cytosol] + Lysyl-Phenylalanyl-Isoleucine [cytosol] | several | - | SLC15A1 or SLC15A2 | -
Transport of LysTrpArg, Extracellular | H+ [extracellular] + Lysyl-Tryptophanyl-Arginine [extracellular] <=> H+ [cytosol] + Lysyl-Tryptophanyl-Arginine [cytosol] | several | - | SLC15A1 or SLC15A2 | -
Transport of LysTyrIle, Extracellular | H+ [extracellular] + Lysyl-Tyrosyl-Isoleucine [extracellular] <=> H+ [cytosol] + Lysyl-Tyrosyl-Isoleucine [cytosol] | several | - | SLC15A1 or SLC15A2 | -
Transport of LysValPhe, Extracellular | H+ [extracellular] + Lysyl-Valyl-Phenylalanine [extracellular] <=> H+ [cytosol] + Lysyl-Valyl-Phenylalanine [cytosol] | several | - | SLC15A1 or SLC15A2 | -
Transport of LysValTrp, Extracellular | H+ [extracellular] + Lysyl-Valyl-Tryptophan [extracellular] <=> H+ [cytosol] + Lysyl-Valyl-Tryptophan [cytosol] | several | - | SLC15A1 or SLC15A2 | -
Transport of MetArgLeu, Extracellular | H+ [extracellular] + Methionyl-Arginyl-Leucine [extracellular] <=> H+ [cytosol] + Methionyl-Arginyl-Leucine [cytosol] | several | - | SLC15A1 or SLC15A2 | -
Transport of MetAsnTyr, Extracellular | H+ [extracellular] + Methionyl-Asparaginyl-Tyrosine [extracellular] <=> H+ [cytosol] + Methionyl-Asparaginyl-Tyrosine [cytosol] | several | - | SLC15A1 or SLC15A2 | -
Transport of MetGlnTyr, Extracellular | H+ [extracellular] + Methionyl-Glutaminyl-Tyrosine [extracellular] <=> H+ [cytosol] + Methionyl-Glutaminyl-Tyrosine [cytosol] | several | - | SLC15A1 or SLC15A2 | -
Transport of MetGlyArg, Extracellular | H+ [extracellular] + Methionyl-Glycyl-Arginine [extracellular] <=> H+ [cytosol] + Methionyl-Glycyl-Arginine [cytosol] | several | - | SLC15A1 or SLC15A2 | -
Transport of MetHisLys, Extracellular | H+ [extracellular] + Methionyl-Histidyl-Lysine [extracellular] <=> H+ [cytosol] + Methionyl-Histidyl-Lysine [cytosol] | several | - | SLC15A1 or SLC15A2 | -
Transport of MetMetIle, Extracellular | H+ [extracellular] + Methionyl-Methionyl-Isoleucine [extracellular] <=> H+ [cytosol] + Methionyl-Methionyl-Isoleucine [cytosol] | several | - | SLC15A1 or SLC15A2 | -
Transport of MetPheArg, Extracellular | H+ [extracellular] + Methionyl-Phenylalanyl-Arginine [extracellular] <=> H+ [cytosol] + Methionyl-Phenylalanyl-Arginine [cytosol] | several | - | SLC15A1 or SLC15A2 | -
Transport of MetTrpPhe, Extracellular | H+ [extracellular] + Methionyl-Tryptophanyl-Phenylalanine [extracellular] <=> H+ [cytosol] + Methionyl-Tryptophanyl-Phenylalanine [cytosol] | several | - | SLC15A1 or SLC15A2 | -
Transport of PheAsnMet, Extracellular | H+ [extracellular] + Phenylalanyl-Asparaginyl-Methionine [extracellular] <=> H+ [cytosol] + Phenylalanyl-Asparaginyl-Methionine [cytosol] | several | - | SLC15A1 or SLC15A2 | -
Transport of PheAsp, Extracellular | H+ [extracellular] + Phenylalanyl-Aspartate [extracellular] <=> H+ [cytosol] + Phenylalanyl-Aspartate [cytosol] | several | - | SLC15A1 or SLC15A2 | -
Transport of PheGlnPhe, Extracellular | H+ [extracellular] + Phenylalanyl-Glutaminyl-Phenylalanine [extracellular] <=> H+ [cytosol] + Phenylalanyl-Glutaminyl-Phenylalanine [cytosol] | several | - | SLC15A1 or SLC15A2 | -
Transport of PheLeu, Extracellular | H+ [extracellular] + Phenylalanyl-Leucine [extracellular] <=> H+ [cytosol] + Phenylalanyl-Leucine [cytosol] | several | - | SLC15A1 or SLC15A2 | -
Transport of PheLeuAsp, Extracellular | H+ [extracellular] + Phenylalanyl-Leucyl-Aspartate [extracellular] <=> H+ [cytosol] + Phenylalanyl-Leucyl-Aspartate [cytosol] | several | - | SLC15A1 or SLC15A2 | -
Transport of PheLeuHis, Extracellular | H+ [extracellular] + Phenylalanyl-Leucyl-Histidine [extracellular] <=> H+ [cytosol] + Phenylalanyl-Leucyl-Histidine [cytosol] | several | - | SLC15A1 or SLC15A2 | -
Transport of PheLysAla, Extracellular | H+ [extracellular] + Phenylalanyl-Lysyl-Alanine [extracellular] <=> H+ [cytosol] + Phenylalanyl-Lysyl-Alanine [cytosol] | several | - | SLC15A1 or SLC15A2 | -
Transport of PheLysPro, Extracellular | H+ [extracellular] + Phenylalanyl-Lysyl-Proline [extracellular] <=> H+ [cytosol] + Phenylalanyl-Lysyl-Proline [cytosol] | several | - | SLC15A1 or SLC15A2 | -
Transport of PhePhe, Extracellular | H+ [extracellular] + Phenylalanyl-Phenylalanine [extracellular] <=> H+ [cytosol] + Phenylalanyl-Phenylalanine [cytosol] | several | - | SLC15A1 or SLC15A2 | -
Transport of PhePheAsn, Extracellular | H+ [extracellular] + Phenylalanyl-Phenylalaninyl-Asparagine [extracellular] <=> H+ [cytosol] + Phenylalanyl-Phenylalaninyl-Asparagine [cytosol] | several | - | SLC15A1 or SLC15A2 | -
Transport of PhePheThr, Extracellular | H+ [extracellular] + Phenylalanyl-Phenylalaninyl-Threonine [extracellular] <=> H+ [cytosol] + Phenylalanyl-Phenylalaninyl-Threonine [cytosol] | several | - | SLC15A1 or SLC15A2 | -
Transport of PheProArg, Extracellular | H+ [extracellular] + Phenylalanyl-Prolyl-Arginine [extracellular] <=> H+ [cytosol] + Phenylalanyl-Prolyl-Arginine [cytosol] | several | - | SLC15A1 or SLC15A2 | -
Transport of PheSerTrp, Extracellular | H+ [extracellular] + Phenylalanyl-Seryl-Tryptophan [extracellular] <=> H+ [cytosol] + Phenylalanyl-Seryl-Tryptophan [cytosol] | several | - | SLC15A1 or SLC15A2 | -
Transport of PheThrLys, Extracellular | H+ [extracellular] + Phenylalanyl-Threonyl-Lysine [extracellular] <=> H+ [cytosol] + Phenylalanyl-Threonyl-Lysine [cytosol] | several | - | SLC15A1 or SLC15A2 | -
Transport of PheTrpLeu, Extracellular | H+ [extracellular] + Phenylalanyl-Tryptophanyl-Leucine [extracellular] <=> H+ [cytosol] + Phenylalanyl-Tryptophanyl-Leucine [cytosol] | several | - | SLC15A1 or SLC15A2 | -
Transport of Phetyr, Extracellular | H+ [extracellular] + Phenylalanyl-Tyrosine [extracellular] <=> H+ [cytosol] + Phenylalanyl-Tyrosine [cytosol] | several | - | SLC15A1 or SLC15A2 | -
Transport of PheTyrGln, Extracellular | H+ [extracellular] + Phenylalanyl-Tyrosinyl-Glutamine [extracellular] <=> H+ [cytosol] + Phenylalanyl-Tyrosinyl-Glutamine [cytosol] | several | - | SLC15A1 or SLC15A2 | -
Transport of PheTyrLys, Extracellular | H+ [extracellular] + Phenylalanyl-Tyrosinyl-Lysine [extracellular] <=> H+ [cytosol] + Phenylalanyl-Tyrosinyl-Lysine [cytosol] | several | - | SLC15A1 or SLC15A2 | -
Transport of ProArgAsp, Extracellular | H+ [extracellular] + Prolyl-Arginyl-Aspartate [extracellular] <=> H+ [cytosol] + Prolyl-Arginyl-Aspartate [cytosol] | several | - | SLC15A1 or SLC15A2 | -
Transport of ProArgCys, Extracellular | H+ [extracellular] + Prolyl-Arginyl-Cysteine [extracellular] <=> H+ [cytosol] + Prolyl-Arginyl-Cysteine [cytosol] | several | - | SLC15A1 or SLC15A2 | -
Transport of ProAsnCys, Extracellular | H+ [extracellular] + Prolyl-Asparaginyl-Cysteine [extracellular] <=> H+ [cytosol] + Prolyl-Asparaginyl-Cysteine [cytosol] | several | - | SLC15A1 or SLC15A2 | -
Transport of ProCys, Extracellular | H+ [extracellular] + Prolyl-Cysteine [extracellular] <=> H+ [cytosol] + Prolyl-Cysteine [cytosol] | several | - | SLC15A1 or SLC15A2 | -
Transport of ProGlnPro, Extracellular | H+ [extracellular] + Prolyl-Glutaminyl-Proline [extracellular] <=> H+ [cytosol] + Prolyl-Glutaminyl-Proline [cytosol] | several | - | SLC15A1 or SLC15A2 | -
Transport of ProGluLys, Extracellular | H+ [extracellular] + Prolyl-Glutamatsyl-Lysine [extracellular] <=> H+ [cytosol] + Prolyl-Glutamatsyl-Lysine [cytosol] | several | - | SLC15A1 or SLC15A2 | -
Transport of ProHis, Extracellular | H+ [extracellular] + Prolyl-Histidine [extracellular] <=> H+ [cytosol] + Prolyl-Histidine [cytosol] | several | - | SLC15A1 or SLC15A2 | -
Transport of ProHisTyr, Extracellular | H+ [extracellular] + Prolyl-Histidyl-Tyrosine [extracellular] <=> H+ [cytosol] + Prolyl-Histidyl-Tyrosine [cytosol] | several | - | SLC15A1 or SLC15A2 | -
Transport of ProLeuArg, Extracellular | H+ [extracellular] + Prolyl-Leucyl-Arginine [extracellular] <=> H+ [cytosol] + Prolyl-Leucyl-Arginine [cytosol] | several | - | SLC15A1 or SLC15A2 | -
Transport of ProLysPro, Extracellular | H+ [extracellular] + Prolyl-Lysyl-Proline [extracellular] <=> H+ [cytosol] + Prolyl-Lysyl-Proline [cytosol] | several | - | SLC15A1 or SLC15A2 | -
Transport of ProPhe, Extracellular | H+ [extracellular] + Prolyl-Phenylalanine [extracellular] <=> H+ [cytosol] + Prolyl-Phenylalanine [cytosol] | several | - | SLC15A1 or SLC15A2 | -
Transport of ProProArg, Extracellular | H+ [extracellular] + Prolyl-Prolyl-Arginine [extracellular] <=> H+ [cytosol] + Prolyl-Prolyl-Arginine [cytosol] | several | - | SLC15A1 or SLC15A2 | -
Transport of ProProPro, Extracellular | H+ [extracellular] + Prolyl-Prolyl-Proline [extracellular] <=> H+ [cytosol] + Prolyl-Prolyl-Proline [cytosol] | several | - | SLC15A1 or SLC15A2 | -
Transport of ProTrpLys, Extracellular | H+ [extracellular] + Prolyl-Tryptophanyl-Lysine [extracellular] <=> H+ [cytosol] + Prolyl-Tryptophanyl-Lysine [cytosol] | several | - | SLC15A1 or SLC15A2 | -
Transport of ProTrpThr, Extracellular | H+ [extracellular] + Prolyl-Tryptophanyl-Threonine [extracellular] <=> H+ [cytosol] + Prolyl-Tryptophanyl-Threonine [cytosol] | several | - | SLC15A1 or SLC15A2 | -
Transport of ProValGln, Extracellular | H+ [extracellular] + Prolyl-Valyl-Glutamine [extracellular] <=> H+ [cytosol] + Prolyl-Valyl-Glutamine [cytosol] | several | - | SLC15A1 or SLC15A2 | -
Transport of SerArgAla, Extracellular | H+ [extracellular] + Seryl-Arginyl-Alanine [extracellular] <=> H+ [cytosol] + Seryl-Arginyl-Alanine [cytosol] | several | - | SLC15A1 or SLC15A2 | -
Transport of SerArgTrp, Extracellular | H+ [extracellular] + Seryl-Arginyl-Tryptophan [extracellular] <=> H+ [cytosol] + Seryl-Arginyl-Tryptophan [cytosol] | several | - | SLC15A1 or SLC15A2 | -
Transport of SerCysArg, Extracellular | H+ [extracellular] + Seryl-Cysteinyl-Arginine [extracellular] <=> H+ [cytosol] + Seryl-Cysteinyl-Arginine [cytosol] | several | - | SLC15A1 or SLC15A2 | -
Transport of SerGlyGlu, Extracellular | H+ [extracellular] + Seryl-Glycyl-Glutamate [extracellular] <=> H+ [cytosol] + Seryl-Glycyl-Glutamate [cytosol] | several | - | SLC15A1 or SLC15A2 | -
Transport of SerLysHis, Extracellular | H+ [extracellular] + Seryl-Lysyl-Histidine [extracellular] <=> H+ [cytosol] + Seryl-Lysyl-Histidine [cytosol] | several | - | SLC15A1 or SLC15A2 | -
Transport of SerPheLys, Extracellular | H+ [extracellular] + Seryl-Phenylalanyl-Lysine [extracellular] <=> H+ [cytosol] + Seryl-Phenylalanyl-Lysine [cytosol] | several | - | SLC15A1 or SLC15A2 | -
Transport of SerTrpHis, Extracellular | H+ [extracellular] + Seryl-Tryptophanyl-Histidine [extracellular] <=> H+ [cytosol] + Seryl-Tryptophanyl-Histidine [cytosol] | several | - | SLC15A1 or SLC15A2 | -
Transport of ThrArgTyr, Extracellular | H+ [extracellular] + Threonyl-Arginyl-Tyrosine [extracellular] <=> H+ [cytosol] + Threonyl-Arginyl-Tyrosine [cytosol] | several | - | SLC15A1 or SLC15A2 | -
Transport of ThrAsnTyr, Extracellular | H+ [extracellular] + Threonyl-Asparaginyl-Tyrosine [extracellular] <=> H+ [cytosol] + Threonyl-Asparaginyl-Tyrosine [cytosol] | several | - | SLC15A1 or SLC15A2 | -
Transport of ThrGlnGlu, Extracellular | H+ [extracellular] + Threonyl-Glutaminyl-Glutamate [extracellular] <=> H+ [cytosol] + Threonyl-Glutaminyl-Glutamate [cytosol] | several | - | SLC15A1 or SLC15A2 | -
Transport of ThrGlnTyr, Extracellular | H+ [extracellular] + Threonyl-Glutaminyl-Tyrosine [extracellular] <=> H+ [cytosol] + Threonyl-Glutaminyl-Tyrosine [cytosol] | several | - | SLC15A1 or SLC15A2 | -
Transport of ThrHisHis, Extracellular | H+ [extracellular] + Threonyl-Histidinyl-Histidine [extracellular] <=> H+ [cytosol] + Threonyl-Histidinyl-Histidine [cytosol] | several | - | SLC15A1 or SLC15A2 | -
Transport of ThrIleArg, Extracellular | H+ [extracellular] + Threonyl-Isoleucyl-Arginine [extracellular] <=> H+ [cytosol] + Threonyl-Isoleucyl-Arginine [cytosol] | several | - | SLC15A1 or SLC15A2 | -
Transport of ThrMetArg, Extracellular | H+ [extracellular] + Threonyl-Methionyl-Arginine [extracellular] <=> H+ [cytosol] + Threonyl-Methionyl-Arginine [cytosol] | several | - | SLC15A1 or SLC15A2 | -
Transport of ThrPheArg, Extracellular | H+ [extracellular] + Threonyl-Phenylalanyl-Arginine [extracellular] <=> H+ [cytosol] + Threonyl-Phenylalanyl-Arginine [cytosol] | several | - | SLC15A1 or SLC15A2 | -
Transport of ThrSerArg, Extracellular | H+ [extracellular] + Threonyl-Seryl-Arginine [extracellular] <=> H+ [cytosol] + Threonyl-Seryl-Arginine [cytosol] | several | - | SLC15A1 or SLC15A2 | -
Transport of ThrThrArg, Extracellular | H+ [extracellular] + Threonyl-Threonyl-Arginine [extracellular] <=> H+ [cytosol] + Threonyl-Threonyl-Arginine [cytosol] | several | - | SLC15A1 or SLC15A2 | -
Transport of ThrTyrMet, Extracellular | H+ [extracellular] + Threonyl-Tyrosyl-Methionine [extracellular] <=> H+ [cytosol] + Threonyl-Tyrosyl-Methionine [cytosol] | several | - | SLC15A1 or SLC15A2 | -
Transport of TrpAlaPro, Extracellular | H+ [extracellular] + Tryptophanyl-Alanyl-Proline [extracellular] <=> H+ [cytosol] + Tryptophanyl-Alanyl-Proline [cytosol] | several | - | SLC15A1 or SLC15A2 | -
Transport of TrpArgAla, Extracellular | H+ [extracellular] + Tryptophanyl-Arginyl-Alanine [extracellular] <=> H+ [cytosol] + Tryptophanyl-Arginyl-Alanine [cytosol] | several | - | SLC15A1 or SLC15A2 | -
Transport of TrpAspAsp, Extracellular | H+ [extracellular] + Tryptophanyl-Aspartyl-Aspartate [extracellular] <=> H+ [cytosol] + Tryptophanyl-Aspartyl-Aspartate [cytosol] | several | - | SLC15A1 or SLC15A2 | -
Transport of TrpGlnGln, Extracellular | H+ [extracellular] + Tryptophanyl-Glutaminyl-Glutamine [extracellular] <=> H+ [cytosol] + Tryptophanyl-Glutaminyl-Glutamine [cytosol] | several | - | SLC15A1 or SLC15A2 | -
Transport of TrpGluGly, Extracellular | H+ [extracellular] + Tryptophanyl-Glutamyl-Glycine [extracellular] <=> H+ [cytosol] + Tryptophanyl-Glutamyl-Glycine [cytosol] | several | - | SLC15A1 or SLC15A2 | -
Transport of TrpGluLeu, Extracellular | H+ [extracellular] + Tryptophanyl-Glutamyl-Leucine [extracellular] <=> H+ [cytosol] + Tryptophanyl-Glutamyl-Leucine [cytosol] | several | - | SLC15A1 or SLC15A2 | -
Transport of TrpGluPro, Extracellular | H+ [extracellular] + Tryptophanyl-Glutamyl-Proline [extracellular] <=> H+ [cytosol] + Tryptophanyl-Glutamyl-Proline [cytosol] | several | - | SLC15A1 or SLC15A2 | -
Transport of TrpGluTyr, Extracellular | H+ [extracellular] + Tryptophanyl-Glutamyl-Tyrosine [extracellular] <=> H+ [cytosol] + Tryptophanyl-Glutamyl-Tyrosine [cytosol] | several | - | SLC15A1 or SLC15A2 | -
Transport of TrpGlyLeu, Extracellular | H+ [extracellular] + Tryptophanyl-Glycyl-Leucine [extracellular] <=> H+ [cytosol] + Tryptophanyl-Glycyl-Leucine [cytosol] | several | - | SLC15A1 or SLC15A2 | -
Transport of TrpGlyPhe, Extracellular | H+ [extracellular] + Tryptophanyl-Glycyl-Phenylalanine [extracellular] <=> H+ [cytosol] + Tryptophanyl-Glycyl-Phenylalanine [cytosol] | several | - | SLC15A1 or SLC15A2 | -
Transport of TrpGlyVal, Extracellular | H+ [extracellular] + Tryptophanyl-Glycyl-Valine [extracellular] <=> H+ [cytosol] + Tryptophanyl-Glycyl-Valine [cytosol] | several | - | SLC15A1 or SLC15A2 | -
Transport of TrpHisMet, Extracellular | H+ [extracellular] + Tryptophanyl-Histidyl-Methionine [extracellular] <=> H+ [cytosol] + Tryptophanyl-Histidyl-Methionine [cytosol] | several | - | SLC15A1 or SLC15A2 | -
Transport of TrpIleLys, Extracellular | H+ [extracellular] + Tryptophanyl-Isoleucyl-Lysine [extracellular] <=> H+ [cytosol] + Tryptophanyl-Isoleucyl-Lysine [cytosol] | several | - | SLC15A1 or SLC15A2 | -
Transport of TrpIleTrp, Extracellular | H+ [extracellular] + Tryptophanyl-Isoleucyl-Tryptophan [extracellular] <=> H+ [cytosol] + Tryptophanyl-Isoleucyl-Tryptophan [cytosol] | several | - | SLC15A1 or SLC15A2 | -
Transport of TrpLeuVal, Extracellular | H+ [extracellular] + Tryptophanyl-Leucyl-Valine [extracellular] <=> H+ [cytosol] + Tryptophanyl-Leucyl-Valine [cytosol] | several | - | SLC15A1 or SLC15A2 | -
Transport of TrpLys, Extracellular | H+ [extracellular] + Tryptophanyl-Lysine [extracellular] <=> H+ [cytosol] + Tryptophanyl-Lysine [cytosol] | several | - | SLC15A1 or SLC15A2 | -
Transport of TrpMetArg, Extracellular | H+ [extracellular] + Tryptophanyl-Methionyl-Arginine [extracellular] <=> H+ [cytosol] + Tryptophanyl-Methionyl-Arginine [cytosol] | several | - | SLC15A1 or SLC15A2 | -
Transport of TrpMetVal, Extracellular | H+ [extracellular] + Tryptophanyl-Methionyl-Valine [extracellular] <=> H+ [cytosol] + Tryptophanyl-Methionyl-Valine [cytosol] | several | - | SLC15A1 or SLC15A2 | -
Transport of TrpPhe, Extracellular | H+ [extracellular] + Tryptophanyl-Phenylalanine [extracellular] <=> H+ [cytosol] + Tryptophanyl-Phenylalanine [cytosol] | several | - | SLC15A1 or SLC15A2 | -
Transport of TrpProGly, Extracellular | H+ [extracellular] + Tryptophanyl-Prolyl-Glycine [extracellular] <=> H+ [cytosol] + Tryptophanyl-Prolyl-Glycine [cytosol] | several | - | SLC15A1 or SLC15A2 | -
Transport of TrpProLeu, Extracellular | H+ [extracellular] + Tryptophanyl-Prolyl-Leucine [extracellular] <=> H+ [cytosol] + Tryptophanyl-Prolyl-Leucine [cytosol] | several | - | SLC15A1 or SLC15A2 | -
Transport of TrpProVal, Extracellular | H+ [extracellular] + Tryptophanyl-Prolyl-Valine [extracellular] <=> H+ [cytosol] + Tryptophanyl-Prolyl-Valine [cytosol] | several | - | SLC15A1 or SLC15A2 | -
Transport of TrpSerTyr, Extracellular | H+ [extracellular] + Tryptophanyl-Seryl-Tyrosine [extracellular] <=> H+ [cytosol] + Tryptophanyl-Seryl-Tyrosine [cytosol] | several | - | SLC15A1 or SLC15A2 | -
Transport of TrpThrGlu, Extracellular | H+ [extracellular] + Tryptophanyl-Threonyl-Glutamate [extracellular] <=> H+ [cytosol] + Tryptophanyl-Threonyl-Glutamate [cytosol] | several | - | SLC15A1 or SLC15A2 | -
Transport of TrpThrIle, Extracellular | H+ [extracellular] + Tryptophanyl-Threonyl-Isoleucine [extracellular] <=> H+ [cytosol] + Tryptophanyl-Threonyl-Isoleucine [cytosol] | several | - | SLC15A1 or SLC15A2 | -
Transport of TrpThrTyr, Extracellular | H+ [extracellular] + Tryptophanyl-Threonyl-Tyrosine [extracellular] <=> H+ [cytosol] + Tryptophanyl-Threonyl-Tyrosine [cytosol] | several | - | SLC15A1 or SLC15A2 | -
Transport of TrpTyrGln, Extracellular | H+ [extracellular] + Tryptophanyl-Tyrosyl-Glutamine [extracellular] <=> H+ [cytosol] + Tryptophanyl-Tyrosyl-Glutamine [cytosol] | several | - | SLC15A1 or SLC15A2 | -
Transport of Trptyrtyr, Extracellular | H+ [extracellular] + Tryptophanyl-Tyrosyl-Tyrosine [extracellular] <=> H+ [cytosol] + Tryptophanyl-Tyrosyl-Tyrosine [cytosol] | several | - | SLC15A1 or SLC15A2 | -
Transport of TrpValAsp, Extracellular | H+ [extracellular] + Tryptophanyl-Valyl-Aspartate [extracellular] <=> H+ [cytosol] + Tryptophanyl-Valyl-Aspartate [cytosol] | several | - | SLC15A1 or SLC15A2 | -
Transport of TyrAla, Extracellular | H+ [extracellular] + Tyrosyl-Alanine [extracellular] <=> H+ [cytosol] + Tyrosyl-Alanine [cytosol] | several | - | SLC15A1 or SLC15A2 | -
Transport of TyrAlaPhe, Extracellular | H+ [extracellular] + Tyrosyl-Alaninyl-Phenylalanine [extracellular] <=> H+ [cytosol] + Tyrosyl-Alaninyl-Phenylalanine [cytosol] | several | - | SLC15A1 or SLC15A2 | -
Transport of TyrArgGlu, Extracellular | H+ [extracellular] + Tyrosyl-Arginyl-Glutamate [extracellular] <=> H+ [cytosol] + Tyrosyl-Arginyl-Glutamate [cytosol] | several | - | SLC15A1 or SLC15A2 | -
Transport of TyrArgSer, Extracellular | H+ [extracellular] + Tyrosyl-Arginyl-Serine [extracellular] <=> H+ [cytosol] + Tyrosyl-Arginyl-Serine [cytosol] | several | - | SLC15A1 or SLC15A2 | -
Transport of TyrAspArg, Extracellular | H+ [extracellular] + Tyrosyl-Aspartyl-Arginine [extracellular] <=> H+ [cytosol] + Tyrosyl-Aspartyl-Arginine [cytosol] | several | - | SLC15A1 or SLC15A2 | -
Transport of TyrCysGly, Extracellular | H+ [extracellular] + Tyrosyl-Cysteinyl-Glycine [extracellular] <=> H+ [cytosol] + Tyrosyl-Cysteinyl-Glycine [cytosol] | several | - | SLC15A1 or SLC15A2 | -
Transport of TyrCysThr, Extracellular | H+ [extracellular] + Tyrosyl-Cysteinyl-Threonine [extracellular] <=> H+ [cytosol] + Tyrosyl-Cysteinyl-Threonine [cytosol] | several | - | SLC15A1 or SLC15A2 | -
Transport of TyrGlu, Extracellular | H+ [extracellular] + Tyrosyl-Glutamate [extracellular] <=> H+ [cytosol] + Tyrosyl-Glutamate [cytosol] | several | - | SLC15A1 or SLC15A2 | -
Transport of TyrLeuArg, Extracellular | H+ [extracellular] + Tyrosyl-Leucyl-Arginine [extracellular] <=> H+ [cytosol] + Tyrosyl-Leucyl-Arginine [cytosol] | several | - | SLC15A1 or SLC15A2 | -
Transport of TyrPheTyr, Extracellular | H+ [extracellular] + Tyrosyl-Phenylalanyl-Tyrosine [extracellular] <=> H+ [cytosol] + Tyrosyl-Phenylalanyl-Tyrosine [cytosol] | several | - | SLC15A1 or SLC15A2 | -
Transport of TyrThr, Extracellular | H+ [extracellular] + Tyrosyl-Threonine [extracellular] <=> H+ [cytosol] + Tyrosyl-Threonine [cytosol] | several | - | SLC15A1 or SLC15A2 | -
Transport of TyrTrpPhe, Extracellular | H+ [extracellular] + Tyrosyl-Tryptophanyl-Phenylalanine [extracellular] <=> H+ [cytosol] + Tyrosyl-Tryptophanyl-Phenylalanine [cytosol] | several | - | SLC15A1 or SLC15A2 | -
Transport of Tyrtyr, Extracellular | H+ [extracellular] + Tyrosyl-Tyrosine [extracellular] <=> H+ [cytosol] + Tyrosyl-Tyrosine [cytosol] | several | - | SLC15A1 or SLC15A2 | -
Transport of TyrValMet, Extracellular | H+ [extracellular] + Tyrosyl-Valyl-Methionine [extracellular] <=> H+ [cytosol] + Tyrosyl-Valyl-Methionine [cytosol] | several | - | SLC15A1 or SLC15A2 | -
Transport of ValArgGly, Extracellular | H+ [extracellular] + Valyl-Arginyl-Glycine [extracellular] <=> H+ [cytosol] + Valyl-Arginyl-Glycine [cytosol] | several | - | SLC15A1 or SLC15A2 | -
Transport of ValHisAsn, Extracellular | H+ [extracellular] + Valyl-Histidyl-Asparagine [extracellular] <=> H+ [cytosol] + Valyl-Histidyl-Asparagine [cytosol] | several | - | SLC15A1 or SLC15A2 | -
Transport of ValLeuPhe, Extracellular | H+ [extracellular] + Valyl-Leucyl-Phenylalanine [extracellular] <=> H+ [cytosol] + Valyl-Leucyl-Phenylalanine [cytosol] | several | - | SLC15A1 or SLC15A2 | -
Transport of ValLysTyr, Extracellular | H+ [extracellular] + Valyl-Lysyl-Tyrosine [extracellular] <=> H+ [cytosol] + Valyl-Lysyl-Tyrosine [cytosol] | several | - | SLC15A1 or SLC15A2 | -
Transport of ValPheArg, Extracellular | H+ [extracellular] + Valyl-Phenylalanyl-Arginine [extracellular] <=> H+ [cytosol] + Valyl-Phenylalanyl-Arginine [cytosol] | several | - | SLC15A1 or SLC15A2 | -
Transport of ValProTrp, Extracellular | H+ [extracellular] + Valyl-Prolyl-Tryptophan [extracellular] <=> H+ [cytosol] + Valyl-Prolyl-Tryptophan [cytosol] | several | - | SLC15A1 or SLC15A2 | -
Transport of ValSerArg, Extracellular | H+ [extracellular] + Valyl-Seryl-Arginine [extracellular] <=> H+ [cytosol] + Valyl-Seryl-Arginine [cytosol] | several | - | SLC15A1 or SLC15A2 | -
Transport of ValTrpPhe, Extracellular | H+ [extracellular] + Valyl-Tryptophanyl-Phenylalanine [extracellular] <=> H+ [cytosol] + Valyl-Tryptophanyl-Phenylalanine [cytosol] | several | - | SLC15A1 or SLC15A2 | -
Transport of ValTrpVal, Extracellular | H+ [extracellular] + Valyl-Tryptophanyl-Valine [extracellular] <=> H+ [cytosol] + Valyl-Tryptophanyl-Valine [cytosol] | several | - | SLC15A1 or SLC15A2 | -
Transport of ValVal, Extracellular | H+ [extracellular] + Valyl-Valine [extracellular] <=> H+ [cytosol] + Valyl-Valine [cytosol] | several | - | SLC15A1 or SLC15A2 | -
Transport of TrpGlyAsp, Extracellular | H+ [extracellular] + Tryptophanyl-Glycyl-Aspartate [extracellular] <=> H+ [cytosol] + Tryptophanyl-Glycyl-Aspartate [cytosol] | several | - | SLC15A1 or SLC15A2 | -
Transport of 2-Palmitoylglycerophosphocholine | 2-Palmitoylglycerophosphocholine [extracellular] <=> 2-Palmitoylglycerophosphocholine [cytosol] | several | - | - | -
transport of 1-Gamma-Linolenoyl-Cholesterol (extracellular to cytosol) | 1-Gamma-Linolenoyl-Cholesterol, Cholesterol-Ester (18:3, Delta 6, 9, 12) [extracellular] <=> 1-Gamma-Linolenoyl-Cholesterol, Cholesterol-Ester (18:3, Delta 6, 9, 12) [cytosol] | several | - | - | -
transport of 1-Gamma-Linolenoyl-Cholesterol (cytosol to lysosome) | 1-Gamma-Linolenoyl-Cholesterol, Cholesterol-Ester (18:3, Delta 6, 9, 12) [cytosol] <=> 1-Gamma-Linolenoyl-Cholesterol, Cholesterol-Ester (18:3, Delta 6, 9, 12) [lysosome] | several | - | - | -
transport of 1-Linoleoyl-Cholesterol (extracellular to cytosol) | 1-Linoleoyl-Cholesterol, Cholesterol-Ester (18:2, Delta 9, 12) [extracellular] <=> 1-Linoleoyl-Cholesterol, Cholesterol-Ester (18:2, Delta 9, 12) [cytosol] | several | - | - | -
transport of 1-Linoleoyl-Cholesterol (cytosol to lysosome) | 1-Linoleoyl-Cholesterol, Cholesterol-Ester (18:2, Delta 9, 12) [cytosol] <=> 1-Linoleoyl-Cholesterol, Cholesterol-Ester (18:2, Delta 9, 12) [lysosome] | several | - | - | -
Transport of 1-Vaccenoyl-Cholesterol, Cholesterol-Ester (18:1, Delta 11) | 1-Vaccenoyl-Cholesterol, Cholesterol-Ester (18:1, Delta 11) [extracellular] <=> 1-Vaccenoyl-Cholesterol, Cholesterol-Ester (18:1, Delta 11) [cytosol] | several | - | - | -
transport of 1-Vaccenoyl-Cholesterol (cytosol to lysosome) | 1-Vaccenoyl-Cholesterol, Cholesterol-Ester (18:1, Delta 11) [cytosol] <=> 1-Vaccenoyl-Cholesterol, Cholesterol-Ester (18:1, Delta 11) [lysosome] | several | - | - | -
transport of 1-Timnodnoyl-Cholesterol (extracellular to cytosol) | cholesteryl (5Z,8Z,11Z,14Z,17Z)-eicosapentaenoate [extracellular] <=> cholesteryl (5Z,8Z,11Z,14Z,17Z)-eicosapentaenoate [cytosol] | several | - | - | -
transport of cholesteryl (5Z,8Z,11Z,14Z,17Z)-eicosapentaenoate (cytosol to lysosome) | cholesteryl (5Z,8Z,11Z,14Z,17Z)-eicosapentaenoate [cytosol] <=> cholesteryl (5Z,8Z,11Z,14Z,17Z)-eicosapentaenoate [lysosome] | several | - | - | -
transport of Cholesteryl Arachidonate (extracellular to cytosol) | Cholesteryl Arachidonate, Cholesterol-Ester (20:4, Delta 5,8,11,14) [extracellular] <=> Cholesteryl Arachidonate, Cholesterol-Ester (20:4, Delta 5,8,11,14) [cytosol] | several | - | - | -
transport of Cholesteryl Arachidonate (cytosol to lysosome) | Cholesteryl Arachidonate, Cholesterol-Ester (20:4, Delta 5,8,11,14) [cytosol] <=> Cholesteryl Arachidonate, Cholesterol-Ester (20:4, Delta 5,8,11,14) [lysosome] | several | - | - | -
transport of Cholesteryl Docosahexanoate (extracellular to cytosol) | Cholesteryl Docosahexanoate, Cholesterol-Ester (22:6, Delta 4,7,10,13,16,19) [extracellular] <=> Cholesteryl Docosahexanoate, Cholesterol-Ester (22:6, Delta 4,7,10,13,16,19) [cytosol] | several | - | - | -
transport of Cholesteryl Docosahexanoate (cytosol to lysosome) | Cholesteryl Docosahexanoate, Cholesterol-Ester (22:6, Delta 4,7,10,13,16,19) [cytosol] <=> Cholesteryl Docosahexanoate, Cholesterol-Ester (22:6, Delta 4,7,10,13,16,19) [lysosome] | several | - | - | -
transport of 1-Docosatetraenoyglycerophosphoethanolamine (22:4, Delta 7, 10, 13, 16) (extracellular to cytosol) | 1-Docosatetraenoyglycerophosphoethanolamine (22:4, Delta 7, 10, 13, 16) [extracellular] <=> 1-Docosatetraenoyglycerophosphoethanolamine (22:4, Delta 7, 10, 13, 16) [cytosol] | several | - | - | -

Subsystem: Transport reactions